Relations of Homo sapiens KCNQ3 in Comparative Toxicogenomics Database, through Pathway Commons
This database curates links between chemicals and genes. Its gene-to-gene pairs are inferred by rule, often only because both genes are linked to the same chemical, so the cited papers may not show a direct effect.

KCNQ3 is affected by 2,2',5,5'-tetrachlorobiphenyl [PMID 36804509]; Aflatoxin B2 alpha [PMID 30157460]; Arsenic [PMID 25304211]; CGP 52608 [PMID 28238834]; N(alpha)-methyl-L-tryptophan [PMID 31054353]; Resveratrol [PMID 23557933]; Vanadium [PMID 19000753]; acrylamide [PMID 16904708]; aflatoxin B1 [PMID 27153756, 30157460]; astemizole [PMID 12147327]; benzimidazoles [PMID 21723881]; benzo[a]pyrene [PMID 27901495, 32234424]; benzo[e]pyrene [PMID 30157460]; cisplatin [PMID 27392435]; cyclosporin A [PMID 27989131]; doxorubicin [PMID 29803840]; ethylparaben [PMID 37690743]; ezogabine [PMID 26627826]; histamine [PMID 12147327]; methapyrilene [PMID 30157460]; perfluorononanoic acid [PMID 32588087]; sulforaphane [PMID 26833863]; sunitinib [PMID 31533062]; triclosan [PMID 30510588]; valproic acid [PMID 28001369].
KCNQ3 is in a complex with KCNQ2 [PMID 10781098]; KCNQ5 [PMID 12890507]; RORA.